Pathway: N-acetylneuraminate degradation
Organism: Staphylococcus aureus (strain MSSA476)

Class: Amino-sugar metabolism

Sub-pathway: D-fructose 6-phosphate from N-acetylneuraminate
Step 1 of 5: N-acetylneuraminate lyase, gene nanA (SAS0292), UniProt Q6GCF6, EC 4.1.3.3
  aceneuramate = aldehydo-N-acetyl-D-mannosamine + pyruvate [RHEA:23296]
  Location: Cytoplasm
  Function: Catalyzes the reversible aldol cleavage of N-acetylneuraminic acid (sialic acid; Neu5Ac) to form pyruvate and N-acetylmannosamine (ManNAc) via a Schiff base intermediate.
  Evidence for the pathway: by sequence model
Step 3 of 5: N-acetylmannosamine-6-phosphate 2-epimerase, gene nanE (SAS0295), UniProt Q6GCF3, EC 5.1.3.9
  an N-acyl-D-mannosamine 6-phosphate => an N-acyl-D-glucosamine 6-phosphate [RHEA:23932]
  aldehydo-N-acetyl-D-mannosamine 6-phosphate => N-acetyl-D-glucosamine 6-phosphate [RHEA:25257]
  Evidence for the pathway: by sequence model
Step 5 of 5: Glucosamine-6-phosphate deaminase, gene nagB (SAS0527), UniProt Q6GBR8, EC 3.5.99.6
  alpha-D-glucosamine 6-phosphate + H2O = beta-D-fructose 6-phosphate + NH4(+) [RHEA:12172]
  Evidence for the pathway: by sequence model
